Bisphenol F degradation pathway (EAWAG Biocatalysis/Biodegradation Database)

Bisphenol F (BPF) consists of two phenolic rings joined together through a bridging carbon. It belongs to the bisphenol group which are important raw materials used in the production of polycarbonate and epoxy resins. Considerable amounts of bisphenols have been discharged into a broad range of aquatic and terrestrial environments as a result of its widespread use.
Sphingobium yanoikuyae strain FM-2 can degrade BPF by attack on the bridging carbon, forming first the alcohol and then the ketone. Next Baeyer-Villiger oxidation forms 4-hydroxyphenyl 4-hydroxybenzoate, which is hydrolyzed to form 4-hydroxybenzoate and 1,4-hydroquinone (Inoue et al., 2008).
Organisms known to start this pathway: Sphingobium yanoikuyae FM-2.

Reactions in order from the starting compound:
1. Bisphenol F (Oc1ccc(Cc2ccc(O)cc2)cc1) + O2 + 2H+ + 2e- => Bis(4-hydroxyphenyl) methanol (OC(c1ccc(O)cc1)c1ccc(O)cc1) + H2O; catalysed by bisphenol F monooxygenase (EC 1.14.-.-); rule bt0242: secondary Aliphatic to secondary Alcohol; reference: Inoue D, Hara S, Kashihara M, Murai Y, Danzl E, Sei K, Tsunoi S, Fujita M, Ike M. Appl Environ Microbiol (2008) 74(2): 352-8.
2. Bis(4-hydroxyphenyl) methanol (OC(c1ccc(O)cc1)c1ccc(O)cc1) => 4,4'-Dihydroxybenzophenone (Oc1ccc(cc1)C(=O)c1ccc(O)cc1) + 2H+  + 2e-; catalysed by bis(4-hydroxyphenyl) methanol dehydrogenase (EC 1.1.-.-); rule bt0002: secondary Alcohol to Ketone; reference: Inoue D, Hara S, Kashihara M, Murai Y, Danzl E, Sei K, Tsunoi S, Fujita M, Ike M. Appl Environ Microbiol (2008) 74(2): 352-8.
3. 4,4'-Dihydroxybenzophenone (Oc1ccc(cc1)C(=O)c1ccc(O)cc1) + O2 + 2H+ + 2e- => 4-Hydroxyphenyl 4-hydroxybenzoate (Oc1ccc(OC(=O)c2ccc(O)cc2)cc1) + H2O; catalysed by 4,4'-dihydroxybenzophenone monooxygenase (EC 1.14.-.-); reference: Inoue D, Hara S, Kashihara M, Murai Y, Danzl E, Sei K, Tsunoi S, Fujita M, Ike M. Appl Environ Microbiol (2008) 74(2): 352-8.
4. 4-Hydroxyphenyl 4-hydroxybenzoate (Oc1ccc(OC(=O)c2ccc(O)cc2)cc1) + OH- => 4-Hydroxybenzoate (Oc1ccc(cc1)C([O-])=O) + Hydroquinone (Oc1ccc(O)cc1); catalysed by 4-hydroxyphenyl 4-hydroxybenzoate hydrolase (EC 3.1.1.-); rule bt0024: Ester to Alcohol + Carboxylate; reference: Inoue D, Hara S, Kashihara M, Murai Y, Danzl E, Sei K, Tsunoi S, Fujita M, Ike M. Appl Environ Microbiol (2008) 74(2): 352-8.

Text map:
                                                  Bisphenol F
                                           Sphingobium yanoikuyae FM-2
                                                       |
                                                       |
                                                       | bisphenol f
                                                       | monooxygenase
                                                       |
                                                       v
                                          Bis(4-hydroxyphenyl)methanol
                                                       |
                                                       |
                                                       | bis(4-hydroxyphenyl)methanol
                                                       | dehydrogenase
                                                       |
                                                       v
                                          4,4'-Dihydroxybenzophenone
                                                       |
                                                       |
                                                       | 4,4'-dihydroxybenzophenone
                                                       | monooxygenase
                                                       |
                                                       v
                                       4-Hydroxyphenyl 4-hydroxybenzoate
                                                       |
                                                       |
                                                       | 4-hydroxyphenyl
                                                       | 4-hydroxybenzoate
                                                       | hydrolase
                                                       |
                                                       v
                                    4-Hydroxybenzoate  +  Hydroquinone
                                            |                  |
                                            |                  |
                                            |                  |
                                            |                  |
                                            v                  v
                                          to the             to the
                                         Vanillin        4-Nitrophenol
                                         pathway            pathway